LPS lipid A biosynthesis in Brucella abortus (strain S19)

Class: Bacterial outer membrane biogenesis

Member: Bifunctional protein GlmU, gene glmU (BAbS19_II06140), UniProt B2SB72, EC 2.7.7.23, 2.3.1.157
  alpha-D-glucosamine 1-phosphate + acetyl-CoA = N-acetyl-alpha-D-glucosamine 1-phosphate + CoA + H(+) [RHEA:13725]
  N-acetyl-alpha-D-glucosamine 1-phosphate + UTP + H(+) = UDP-N-acetyl-alpha-D-glucosamine + diphosphate [RHEA:13509]
  Cofactors: Mg(2+)
  Location: Cytoplasm
  Evidence for the pathway: by sequence model
Member: UDP-3-O-acylglucosamine N-acyltransferase, gene lpxD (BAbS19_I10930), UniProt B2S603, EC 2.3.1.191
  a UDP-3-O-[(3R)-3-hydroxyacyl]-alpha-D-glucosamine + a (3R)-hydroxyacyl-[ACP] = a UDP-2-N,3-O-bis[(3R)-3-hydroxyacyl]-alpha-D-glucosamine + holo-[ACP] + H(+) [RHEA:53836]
  Evidence for the pathway: by sequence model
